OptFlux repository model iOG654: Pyrimidine metabolism
Organism: Natronomonas pharaonis
35 reactions.
The model file names no subsystems; reactions are grouped by the subsystem or pathway that their identifiers have in BiGG, VMH, KEGG or MetaCyc, so a group may be only a fragment of its pathway.

1. Orotidine-5'-phosphate:pyrophosphate phosphoribosyltransferase
   Orotidine 5'-phosphate + Pyrophosphate + H+ <=> Orotate + 5-Phospho-alpha-D-ribose 1-diphosphate  (intracellular)

2. (S)-Dihydroorotate:oxygen oxidoreductase
   (S)-Dihydroorotate + Oxygen + H+ <=> Orotate + H2O2  (intracellular)

3. ATP:CMP phosphotransferase
   ATP + dCMP <=> ADP + dCDP  (intracellular)

4. ATP:nucleoside-diphosphate phosphatransferase
   ATP + dCDP <=> ADP + dCTP  (intracellular)

5. dCTP aminohydrolase
   dCTP + H2O => dUTP + NH3  (intracellular)

6. ATP:nucleoside-diphosphate phosphatransferase
   ATP + dUDP <=> ADP + dUTP  (intracellular)

7. 2'-Deoxycytidine 5'-monophosphate phosphohydrolase
   dCMP + H2O => Deoxycytidine + Orthophosphate  (intracellular)

8. 3.5.4.5; 3.5.4.14
   Deoxycytidine + H2O => Deoxyuridine + NH3  (intracellular)

9. 2.4.2.4
   Deoxyuridine + Orthophosphate + 2 H+ => Uracil + Deoxy-ribose 1-phosphate  (intracellular)

10. Uridine:orthophosphate ribosyltransferase
   Uridine + Orthophosphate <=> Uracil + D-Ribose 1-phosphate  (intracellular)

11. 5,10-Methylenetetrahydrofolate:dUMP C-methyltransferase
   dUMP + 5,10-Methylenetetrahydrofolate => Dihydrofolate + dTMP  (intracellular)

12. ATP:dTMP phosphotransferase
   ATP + dTMP <=> ADP + dTDP  (intracellular)

13. ATP:nucleoside-diphosphate phosphatransferase
   ATP + dTDP <=> ADP + dTTP  (intracellular)

14. Thymidylate 5'-phosphohydrolase
   dTMP + H2O => Thymidine + Orthophosphate  (intracellular)

15. Thymidine:orthophosphate deoxyribosyltransferase
   Thymidine + Orthophosphate => Thymine + 2-Deoxy-D-ribose 1-phosphate  (intracellular)

16. 3.5.4.1
   5-Methylcytosine + H2O <=> Thymine + NH3  (intracellular)

17. Carbon-dioxide:L-glutamine amido-ligase (ADP-forming,
   2 ATP + L-Glutamine + HCO3- + H2O => 2 ADP + Orthophosphate + L-Glutamate + Carbamoyl phosphate + 2 H+  (intracellular)

18. Carbamoyl-phosphate:L-aspartate carbamoyltransferase
   Carbamoyl phosphate + L-Aspartate => Orthophosphate + N-Carbamoyl-L-aspartate + H+  (intracellular)

19. (S)-Dihydroorotate amidohydrolase
   (S)-Dihydroorotate + H2O <=> N-Carbamoyl-L-aspartate  (intracellular)

20. Cytidine-5'-monophosphate phosphohydrolase
   CMP + H2O => Cytidine + Orthophosphate  (intracellular)

21. Cytidine aminohydrolase
   Cytidine + H2O => Uridine + NH3  (intracellular)

22. ATP:CMP phosphotransferase
   ATP + CMP <=> ADP + CDP  (intracellular)

23. ATP:nucleoside-diphosphate phosphatransferase
   ATP + CDP <=> ADP + CTP  (intracellular)

24. CTP aminohydrolase
   CTP + H2O => UTP + NH3  (intracellular)

25. UTP:ammonia ligase(ADP-forming)
   ATP + UTP + NH3 => ADP + Orthophosphate + CTP + H+  (intracellular)

26. UTP:ammonia ligase(ADP-forming)
   ATP + UTP + L-Glutamine + H2O => ADP + Orthophosphate + CTP + L-Glutamate + 2 H+  (intracellular)

27. ATP:nucleoside-diphosphate phosphatransferase
   ATP + UDP <=> ADP + UTP  (intracellular)

28. 2'-Deoxycytidine diphosphate:oxidized-thioredoxin 2'-oxidoreductase
   Thioredoxin + CDP => dCDP + Oxidized thioredoxin + H2O  (intracellular)

29. NADPH:oxidized-thioredoxin oxidoreductase
   Oxidized thioredoxin + NADPH + H+ => Thioredoxin + NADP+  (intracellular)

30. 2'-Deoxyuridine 5'-diphosphate:oxidized-thioredoxin
   Thioredoxin + UDP => dUDP + Oxidized thioredoxin + H2O  (intracellular)

31. ATP:dTMP phosphotransferase
   ATP + dUMP <=> ADP + dUDP  (intracellular)

32. Orotidine-5'-phosphate carboxy-lyase
   Orotidine 5'-phosphate + H+ => UMP + CO2  (intracellular)

33. ATP:nucleoside-phosphate phosphotransferase
   ATP + UMP <=> ADP + UDP  (intracellular)

34. UMP:pyrophosphate phosphoribosyltransferase
   UMP + Pyrophosphate + H+ => Uracil + 5-Phospho-alpha-D-ribose 1-diphosphate  (intracellular)

35. Uridine 5'-monophosphate phosphohydrolase
   UMP + H2O => Uridine + Orthophosphate  (intracellular)